MNXR180216: TR_met232_c_r

Reaction: 1-Alkyl-sn-glycero-3-phosphocholine [side 1] = 1-Alkyl-sn-glycero-3-phosphocholine [side 2]
Mass and charge balanced. Transport between compartments.
Compounds:
- 1-Alkyl-sn-glycero-3-phosphocholine (MNXM727579; seedM:cpd02649), C8H19NO6P*, charge 0, SMILES [*]OC[C@@H](O)COP(=O)([O-])OCC[N+](C)(C)C

The same reaction in each source database:
- ModelSEED rxn32783 (TR_met232_c_r): 1-Alkyl-sn-glycero-3-phosphocholine [inside] = 1-Alkyl-sn-glycero-3-phosphocholine [outside]
